FOXD1 (Homo sapiens): relations recorded in Comparative Toxicogenomics Database
This database curates links between chemicals and genes. Its gene-to-gene pairs are inferred by rule, often only because both genes are linked to the same chemical, so the cited papers may not show a direct effect.

FOXD1 has its expression controlled by TGFB1 [PMID 30165855].
FOXD1 is affected by 1,1,1-Trichloro-2-(o-chlorophenyl)-2-(p-chlorophenyl)ethane [PMID 19371625]; 17beta-estradiol [PMID 23019147, 30165855]; 2,3,7,8-tetrachlorodibenzodioxine [PMID 22574217, 24058054]; 4,4'-sulfonyldiphenol [PMID 30616060, 30951980]; Arsenic [PMID 32525701]; Licochalcone B [PMID 33647349]; N(alpha)-methyl-L-tryptophan [PMID 31054353]; Resveratrol [PMID 19371625]; Zinc deficiency [PMID 16870260]; benzo[a]pyrene [PMID 27901495]; benzo[a]pyrene diol epoxide I [PMID 20382639]; bis(2-ethylhexyl) phthalate [PMID 31163220]; bisphenol A [PMID 19371625, 20678512, 29275510, 30951980]; cannabidiol [PMID 33244087]; carbamazepine [PMID 25979313]; cisplatin [PMID 27392435]; cobalt dichloride [PMID 19376846]; coumestrol [PMID 19167446]; crocidolite asbestos [PMID 18687144]; cyclosporin A [PMID 27989131]; diallyl trisulfide [PMID 34995734]; diethylstilbestrol [PMID 19371625]; entinostat [PMID 27188386]; genistein [PMID 19371625]; isotretinoin [PMID 20436886].
FOXD1 is affected by nickel atom [PMID 25583101]; poly(ethylene glycol) [PMID 24888373]; rofecoxib [PMID 17070997]; temozolomide [PMID 31758290]; tert-butyl hydroperoxide [PMID 15336504]; urethane [PMID 28818685]; valproic acid [PMID 23179753, 24896083, 25979313, 27188386, 29154799]; zearalenone [PMID 19371625]; zinc dichloride [PMID 16870260].